A mathematical model (Mammalia)

519. Dp dissociating from Dp_CamR_Ca4_ABCD_PP2B : Dp_CamR_Ca4_ABCD_PP2B => Dp + CamR_Ca4_ABCD_PP2B
   rate = Spine * K_CamR_PP2B_Dp_off * Dp_CamR_Ca4_ABCD_PP2B
520. D dissociating from Dp_CamR_Ca4_ABCD_PP2B : Dp_CamR_Ca4_ABCD_PP2B => D + CamR_Ca4_ABCD_PP2B
   rate = Spine * K_CamR_PP2B_D_off * Dp_CamR_Ca4_ABCD_PP2B
521. Dp binding to PP1a : PP1a + Dp => PP1a_Dp
   rate = Spine * K_PP1a_Dp_on * PP1a * Dp
522. Dp dissociating from PP1a : PP1a_Dp => PP1a + Dp
   rate = Spine * K_PP1a_Dp_off * PP1a_Dp
523. CaMKIIp binding to PP1a : CaMKIIp + PP1a => CaMKIIp_PP1a
   rate = Spine * K_CamMKIIp_PP1a_on * CaMKIIp * PP1a
524. CaMKIIp dissociating from CaMKIIp_PP1a : CaMKIIp_PP1a => CaMKIIp + PP1a
   rate = Spine * K_CamMKIIp_PP1a_off * CaMKIIp_PP1a
525. CaMKII dissociating from CaMKIIp_PP1a : CaMKIIp_PP1a => CaMKII + PP1a
   rate = Spine * K_CamMKIIp_PP1a_p_off * CaMKIIp_PP1a
526. CamR_CaMKIIp binding to PP1a : CamR_CaMKIIp + PP1a => CamR_CaMKIIp_PP1a
   rate = Spine * K_CamMKIIp_PP1a_on * CamR_CaMKIIp * PP1a
527. CamR_CaMKIIp dissociating from CamR_CaMKIIp_PP1a : CamR_CaMKIIp_PP1a => CamR_CaMKIIp + PP1a
   rate = Spine * K_CamMKIIp_PP1a_off * CamR_CaMKIIp_PP1a
528. CamR_CaMKIIp_PP1a dephosphorylation: CamR_CaMKIIp_PP1a => CamR_CaMKII + PP1a
   rate = Spine * K_CamMKIIp_PP1a_p_off * CamR_CaMKIIp_PP1a
529. CamR_Ca1_A_CaMKIIp binding to PP1a : CamR_Ca1_A_CaMKIIp + PP1a => CamR_Ca1_A_CaMKIIp_PP1a
   rate = Spine * K_CamMKIIp_PP1a_on * CamR_Ca1_A_CaMKIIp * PP1a
530. CamR_Ca1_A_CaMKIIp dissociating from CamR_Ca1_A_CaMKIIp_PP1a : CamR_Ca1_A_CaMKIIp_PP1a => CamR_Ca1_A_CaMKIIp + PP1a
   rate = Spine * K_CamMKIIp_PP1a_off * CamR_Ca1_A_CaMKIIp_PP1a
531. CamR_Ca1_A_CaMKIIp_PP1a dephosphorylation : CamR_Ca1_A_CaMKIIp_PP1a => CamR_Ca1_A_CaMKII + PP1a
   rate = Spine * K_CamMKIIp_PP1a_p_off * CamR_Ca1_A_CaMKIIp_PP1a
532. CamR_Ca1_B_CaMKIIp binding to PP1a : CamR_Ca1_B_CaMKIIp + PP1a => CamR_Ca1_B_CaMKIIp_PP1a
   rate = Spine * K_CamMKIIp_PP1a_on * CamR_Ca1_B_CaMKIIp * PP1a
533. CamR_Ca1_B_CaMKIIp dissociating from CamR_Ca1_B_CaMKIIp_PP1a : CamR_Ca1_B_CaMKIIp_PP1a => CamR_Ca1_B_CaMKIIp + PP1a
   rate = Spine * K_CamMKIIp_PP1a_off * CamR_Ca1_B_CaMKIIp_PP1a
534. CamR_Ca1_B_CaMKIIp_PP1a dephosphorylation : CamR_Ca1_B_CaMKIIp_PP1a => CamR_Ca1_B_CaMKII + PP1a
   rate = Spine * K_CamMKIIp_PP1a_p_off * CamR_Ca1_B_CaMKIIp_PP1a
535. CamR_Ca1_C_CaMKIIp binding to PP1a : CamR_Ca1_C_CaMKIIp + PP1a => CamR_Ca1_C_CaMKIIp_PP1a
   rate = Spine * K_CamMKIIp_PP1a_on * CamR_Ca1_C_CaMKIIp * PP1a
536. CamR_Ca1_C_CaMKIIp dissociating from CamR_Ca1_C_CaMKIIp_PP1a : CamR_Ca1_C_CaMKIIp_PP1a => CamR_Ca1_C_CaMKIIp + PP1a
   rate = Spine * K_CamMKIIp_PP1a_off * CamR_Ca1_C_CaMKIIp_PP1a
537. CamR_Ca1_C_CaMKIIp_PP1a dephosphorylation: CamR_Ca1_C_CaMKIIp_PP1a => CamR_Ca1_C_CaMKII + PP1a
   rate = Spine * K_CamMKIIp_PP1a_p_off * CamR_Ca1_C_CaMKIIp_PP1a
538. CamR_Ca1_D_CaMKIIp binding to PP1a : CamR_Ca1_D_CaMKIIp + PP1a => CamR_Ca1_D_CaMKIIp_PP1a
   rate = Spine * K_CamMKIIp_PP1a_on * CamR_Ca1_D_CaMKIIp * PP1a
539. CamR_Ca1_D_CaMKIIp dissociating from CamR_Ca1_D_CaMKIIp_PP1a : CamR_Ca1_D_CaMKIIp_PP1a => CamR_Ca1_D_CaMKIIp + PP1a
   rate = Spine * K_CamMKIIp_PP1a_off * CamR_Ca1_D_CaMKIIp_PP1a
540. CamR_Ca1_D_CaMKIIp_PP1a dephosphorylation: CamR_Ca1_D_CaMKIIp_PP1a => CamR_Ca1_D_CaMKII + PP1a
   rate = Spine * K_CamMKIIp_PP1a_p_off * CamR_Ca1_D_CaMKIIp_PP1a
541. CamR_Ca2_AB_CaMKIIp binding to PP1a : CamR_Ca2_AB_CaMKIIp + PP1a => CamR_Ca2_AB_CaMKIIp_PP1a
   rate = Spine * K_CamMKIIp_PP1a_on * CamR_Ca2_AB_CaMKIIp * PP1a
542. CamR_Ca2_AB_CaMKIIp dissociating from CamR_Ca2_AB_CaMKIIp_PP1a : CamR_Ca2_AB_CaMKIIp_PP1a => CamR_Ca2_AB_CaMKIIp + PP1a
   rate = Spine * K_CamMKIIp_PP1a_off * CamR_Ca2_AB_CaMKIIp_PP1a
543. CamR_Ca2_AB_CaMKIIp_PP1a dephosphorylation: CamR_Ca2_AB_CaMKIIp_PP1a => CamR_Ca2_AB_CaMKII + PP1a
   rate = Spine * K_CamMKIIp_PP1a_p_off * CamR_Ca2_AB_CaMKIIp_PP1a
544. CamR_Ca2_AC_CaMKIIp binding to PP1a : CamR_Ca2_AC_CaMKIIp + PP1a => CamR_Ca2_AC_CaMKIIp_PP1a
   rate = Spine * K_CamMKIIp_PP1a_on * CamR_Ca2_AC_CaMKIIp * PP1a
545. CamR_Ca2_AC_CaMKIIp dissociating from CamR_Ca2_AC_CaMKIIp_PP1a : CamR_Ca2_AC_CaMKIIp_PP1a => CamR_Ca2_AC_CaMKIIp + PP1a
   rate = Spine * K_CamMKIIp_PP1a_off * CamR_Ca2_AC_CaMKIIp_PP1a
546. CamR_Ca2_AC_CaMKIIp_PP1a dephosphorylation: CamR_Ca2_AC_CaMKIIp_PP1a => CamR_Ca2_AC_CaMKII + PP1a
   rate = Spine * K_CamMKIIp_PP1a_p_off * CamR_Ca2_AC_CaMKIIp_PP1a
547. CamR_Ca2_AD_CaMKIIp binding to PP1a : CamR_Ca2_AD_CaMKIIp + PP1a => CamR_Ca2_AD_CaMKIIp_PP1a
   rate = Spine * K_CamMKIIp_PP1a_on * CamR_Ca2_AD_CaMKIIp * PP1a
548. CamR_Ca2_AD_CaMKIIp dissociating from CamR_Ca2_AD_CaMKIIp_PP1a : CamR_Ca2_AD_CaMKIIp_PP1a => CamR_Ca2_AD_CaMKIIp + PP1a
   rate = Spine * K_CamMKIIp_PP1a_off * CamR_Ca2_AD_CaMKIIp_PP1a
549. CamR_Ca2_AD_CaMKIIp_PP1a dephosphorylation: CamR_Ca2_AD_CaMKIIp_PP1a => CamR_Ca2_AD_CaMKII + PP1a
   rate = Spine * K_CamMKIIp_PP1a_p_off * CamR_Ca2_AD_CaMKIIp_PP1a
550. CamR_Ca2_BC_CaMKIIp binding to PP1a : CamR_Ca2_BC_CaMKIIp + PP1a => CamR_Ca2_BC_CaMKIIp_PP1a
   rate = Spine * K_CamMKIIp_PP1a_on * CamR_Ca2_BC_CaMKIIp * PP1a
551. CamR_Ca2_BC_CaMKIIp dissociating from CamR_Ca2_BC_CaMKIIp_PP1a : CamR_Ca2_BC_CaMKIIp_PP1a => CamR_Ca2_BC_CaMKIIp + PP1a
   rate = Spine * K_CamMKIIp_PP1a_off * CamR_Ca2_BC_CaMKIIp_PP1a
552. CamR_Ca2_BC_CaMKIIp_PP1a dephosphorylation: CamR_Ca2_BC_CaMKIIp_PP1a => CamR_Ca2_BC_CaMKII + PP1a
   rate = Spine * K_CamMKIIp_PP1a_p_off * CamR_Ca2_BC_CaMKIIp_PP1a
553. CamR_Ca2_BD_CaMKIIp binding to PP1a : CamR_Ca2_BD_CaMKIIp + PP1a => CamR_Ca2_BD_CaMKIIp_PP1a
   rate = Spine * K_CamMKIIp_PP1a_on * CamR_Ca2_BD_CaMKIIp * PP1a
554. CamR_Ca2_BD_CaMKIIp dissociating from CamR_Ca2_BD_CaMKIIp_PP1a : CamR_Ca2_BD_CaMKIIp_PP1a => CamR_Ca2_BD_CaMKIIp + PP1a
   rate = Spine * K_CamMKIIp_PP1a_off * CamR_Ca2_BD_CaMKIIp_PP1a
555. CamR_Ca2_BD_CaMKIIp_PP1a dephosphorylation: CamR_Ca2_BD_CaMKIIp_PP1a => CamR_Ca2_BD_CaMKII + PP1a
   rate = Spine * K_CamMKIIp_PP1a_p_off * CamR_Ca2_BD_CaMKIIp_PP1a
556. CamR_Ca2_CD_CaMKIIp binding to PP1a : CamR_Ca2_CD_CaMKIIp + PP1a => CamR_Ca2_CD_CaMKIIp_PP1a
   rate = Spine * K_CamMKIIp_PP1a_on * CamR_Ca2_CD_CaMKIIp * PP1a
557. CamR_Ca2_CD_CaMKIIp dissociating from CamR_Ca2_CD_CaMKIIp_PP1a : CamR_Ca2_CD_CaMKIIp_PP1a => CamR_Ca2_CD_CaMKIIp + PP1a
   rate = Spine * K_CamMKIIp_PP1a_off * CamR_Ca2_CD_CaMKIIp_PP1a
558. CamR_Ca2_CD_CaMKIIp_PP1a dephosphorylation: CamR_Ca2_CD_CaMKIIp_PP1a => CamR_Ca2_CD_CaMKII + PP1a
   rate = Spine * K_CamMKIIp_PP1a_p_off * CamR_Ca2_CD_CaMKIIp_PP1a
559. CamR_Ca3_ABC_CaMKIIp binding to PP1a : CamR_Ca3_ABC_CaMKIIp + PP1a => CamR_Ca3_ABC_CaMKIIp_PP1a
   rate = Spine * K_CamMKIIp_PP1a_on * CamR_Ca3_ABC_CaMKIIp * PP1a
560. CamR_Ca3_ABC_CaMKIIp dissociating from CamR_Ca3_ABC_CaMKIIp_PP1a : CamR_Ca3_ABC_CaMKIIp_PP1a => CamR_Ca3_ABC_CaMKIIp + PP1a
   rate = Spine * K_CamMKIIp_PP1a_off * CamR_Ca3_ABC_CaMKIIp_PP1a
561. CamR_Ca3_ABC_CaMKIIp_PP1a dephosphorylation: CamR_Ca3_ABC_CaMKIIp_PP1a => CamR_Ca3_ABC_CaMKII + PP1a
   rate = Spine * K_CamMKIIp_PP1a_p_off * CamR_Ca3_ABC_CaMKIIp_PP1a
562. CamR_Ca3_ABD_CaMKIIp binding to PP1a : CamR_Ca3_ABD_CaMKIIp + PP1a => CamR_Ca3_ABD_CaMKIIp_PP1a
   rate = Spine * K_CamMKIIp_PP1a_on * CamR_Ca3_ABD_CaMKIIp * PP1a
563. CamR_Ca3_ABD_CaMKIIp dissociating from CamR_Ca3_ABD_CaMKIIp_PP1a : CamR_Ca3_ABD_CaMKIIp_PP1a => CamR_Ca3_ABD_CaMKIIp + PP1a
   rate = Spine * K_CamMKIIp_PP1a_off * CamR_Ca3_ABD_CaMKIIp_PP1a
564. CamR_Ca3_ABD_CaMKIIp_PP1a dephosphorylation: CamR_Ca3_ABD_CaMKIIp_PP1a => CamR_Ca3_ABD_CaMKII + PP1a
   rate = Spine * K_CamMKIIp_PP1a_p_off * CamR_Ca3_ABD_CaMKIIp_PP1a
565. CamR_Ca3_ACD_CaMKIIp binding to PP1a : CamR_Ca3_ACD_CaMKIIp + PP1a => CamR_Ca3_ACD_CaMKIIp_PP1a
   rate = Spine * K_CamMKIIp_PP1a_on * CamR_Ca3_ACD_CaMKIIp * PP1a
566. CamR_Ca3_ACD_CaMKIIp dissociating from CamR_Ca3_ACD_CaMKIIp_PP1a : CamR_Ca3_ACD_CaMKIIp_PP1a => CamR_Ca3_ACD_CaMKIIp + PP1a
   rate = Spine * K_CamMKIIp_PP1a_off * CamR_Ca3_ACD_CaMKIIp_PP1a
567. CamR_Ca3_ACD_CaMKIIp_PP1a dephosphorylation: CamR_Ca3_ACD_CaMKIIp_PP1a => CamR_Ca3_ACD_CaMKII + PP1a
   rate = Spine * K_CamMKIIp_PP1a_p_off * CamR_Ca3_ACD_CaMKIIp_PP1a
568. CamR_Ca3_BCD_CaMKIIp binding to PP1a : CamR_Ca3_BCD_CaMKIIp + PP1a => CamR_Ca3_BCD_CaMKIIp_PP1a
   rate = Spine * K_CamMKIIp_PP1a_on * CamR_Ca3_BCD_CaMKIIp * PP1a
569. CamR_Ca3_BCD_CaMKIIp dissociating from CamR_Ca3_BCD_CaMKIIp_PP1a : CamR_Ca3_BCD_CaMKIIp_PP1a => CamR_Ca3_BCD_CaMKIIp + PP1a
   rate = Spine * K_CamMKIIp_PP1a_off * CamR_Ca3_BCD_CaMKIIp_PP1a
570. CamR_Ca3_BCD_CaMKIIp_PP1a dephosphorylation: CamR_Ca3_BCD_CaMKIIp_PP1a => CamR_Ca3_BCD_CaMKII + PP1a
   rate = Spine * K_CamMKIIp_PP1a_p_off * CamR_Ca3_BCD_CaMKIIp_PP1a
571. CamR_Ca4_ABCD_CaMKIIp binding to PP1a : CamR_Ca4_ABCD_CaMKIIp + PP1a => CamR_Ca4_ABCD_CaMKIIp_PP1a
   rate = Spine * K_CamMKIIp_PP1a_on * CamR_Ca4_ABCD_CaMKIIp * PP1a
572. CamR_Ca4_ABCD_CaMKIIp dissociating from CamR_Ca4_ABCD_CaMKIIp_PP1a : CamR_Ca4_ABCD_CaMKIIp_PP1a => CamR_Ca4_ABCD_CaMKIIp + PP1a
   rate = Spine * K_CamMKIIp_PP1a_off * CamR_Ca4_ABCD_CaMKIIp_PP1a
573. CamR_Ca4_ABCD_CaMKIIp_PP1a dephosphorylation: CamR_Ca4_ABCD_CaMKIIp_PP1a => CamR_Ca4_ABCD_CaMKII + PP1a
   rate = Spine * K_CamMKIIp_PP1a_p_off * CamR_Ca4_ABCD_CaMKIIp_PP1a
574. PP2B binding to CamR_Ca2_AC: CamR_Ca2_AC + PP2B => CamR_Ca2_AC_PP2B
   rate = Spine * K_CamR_PP2B_on * CamR_Ca2_AC * PP2B
575. Ca binding to CBP_fast: CBP_fast + Ca => CBP_fast_Ca
   rate = Spine * K_CBP_fast_on * CBPfast * Ca
576. Ca dissociating from CBP_fast_Ca: CBP_fast_Ca => CBP_fast + Ca
   rate = Spine * K_CBP_fast_off * CBPfastCa
577. Ca binding to CBP_media: CBP_media + Ca => CBP_media_Ca
   rate = Spine * K_CBP_media_on * CBPmedia * Ca
578. Ca dissociating from CBP_media_Ca: CBP_media_Ca => CBP_media + Ca
   rate = Spine * K_CBP_media_off * CBPmediaCa
579. Ca binding to PP2Bi: PP2Bi + Ca => PP2Bi_Ca1
   rate = Spine * K_PP2Bi_Ca_on * PP2Bi * Ca
580. Ca binding to PP2Bi_Ca1: PP2Bi_Ca1 + Ca => PP2Bi_Ca2
   rate = Spine * K_PP2Bi_Ca_on * PP2Bi_Ca1 * Ca
581. Ca binding to PP2Bi_Ca2: PP2Bi_Ca2 + Ca => PP2Bi_Ca3
   rate = Spine * K_PP2Bi_Ca_on * PP2Bi_Ca2 * Ca
582. Ca binding to PP2Bi_Ca3: PP2Bi_Ca3 + Ca => PP2B
   rate = Spine * K_PP2Bi_Ca_on * PP2Bi_Ca3 * Ca
583. Ca dissociating from PP2Bi_Ca2: PP2Bi_Ca2 => PP2Bi_Ca1 + Ca
   rate = Spine * K_PP2Bi_Ca2_Ca_off * PP2Bi_Ca2
584. Ca dissociating from PP2Bi_Ca3: PP2Bi_Ca3 => PP2Bi_Ca2 + Ca
   rate = Spine * K_PP2Bi_Ca3_Ca_off * PP2Bi_Ca3
585. Ca dissociating from PP2B: PP2B => PP2Bi_Ca3 + Ca
   rate = Spine * K_PP2B_Ca_off * PP2B
586. Ca dissociating from PP2Bi_Ca1: PP2Bi_Ca1 => PP2Bi + Ca
   rate = Spine * K_PP2Bi_Ca1_Ca_off * PP2Bi_Ca1
587. Ca_in: (nothing) => Ca
   rate = Spine * function_1(parameter_1)

Rules and equations
- Cam_Ca0_total_0 = CamR + CamT + CamR_CaMKIIp + CamR_CaMKII + CamR_PP2B + Dp_CamR_PP2B + CamR_CaMKIIp_PP1a
- Cam_Ca0_total_ratio = Cam_Ca0_total_0 / Cam_total
- Cam_Ca4_total = CamR_Ca4_ABCD + CamT_Ca4_ABCD + CamR_Ca4_ABCD_CaMKII + CamR_Ca4_ABCD_PP2B + CamR_Ca4_ABCD_CaMKIIp + Dp_CamR_Ca4_ABCD_PP2B + CamR_Ca4_ABCD_CaMKIIp_PP1a
- Cam_Ca4_total_ratio = Cam_Ca4_total / Cam_total
- CaMKII_CamR_Ca1_total = CamR_Ca1_A_CaMKII + CamR_Ca1_B_CaMKII + CamR_Ca1_C_CaMKII + CamR_Ca1_D_CaMKII + CamR_Ca1_A_CaMKIIp + CamR_Ca1_B_CaMKIIp + CamR_Ca1_C_CaMKIIp + CamR_Ca1_D_CaMKIIp + CamR_Ca1_A_CaMKIIp_PP1a + CamR_Ca1_B_CaMKIIp_PP1a + CamR_Ca1_C_CaMKIIp_PP1a + CamR_Ca1_D_CaMKIIp_PP1a
- CaMKII_CamR_Ca2_total = CamR_Ca2_AB_CaMKII + CamR_Ca2_AC_CaMKII + CamR_Ca2_AD_CaMKII + CamR_Ca2_BC_CaMKII + CamR_Ca2_BD_CaMKII + CamR_Ca2_CD_CaMKII + CamR_Ca2_AB_CaMKIIp + CamR_Ca2_AC_CaMKIIp + CamR_Ca2_AD_CaMKIIp + CamR_Ca2_BC_CaMKIIp + CamR_Ca2_BD_CaMKIIp + CamR_Ca2_CD_CaMKIIp + CamR_Ca2_AB_CaMKIIp_PP1a + CamR_Ca2_AC_CaMKIIp_PP1a + CamR_Ca2_AD_CaMKIIp_PP1a + CamR_Ca2_BC_CaMKIIp_PP1a + CamR_Ca2_BD_CaMKIIp_PP1a + CamR_Ca2_CD_CaMKIIp_PP1a
- CaMKII_CamR_Ca3_total = CamR_Ca3_ABC_CaMKII + CamR_Ca3_ABD_CaMKII + CamR_Ca3_ACD_CaMKII + CamR_Ca3_BCD_CaMKII + CamR_Ca3_ABC_CaMKIIp + CamR_Ca3_ABD_CaMKIIp + CamR_Ca3_ACD_CaMKIIp + CamR_Ca3_BCD_CaMKIIp + CamR_Ca3_ABC_CaMKIIp_PP1a + CamR_Ca3_ABD_CaMKIIp_PP1a + CamR_Ca3_ACD_CaMKIIp_PP1a + CamR_Ca3_BCD_CaMKIIp_PP1a
- CamR_Ca0_total = CamR + CamR_CaMKII + CamR_PP2B + CamR_CaMKIIp + Dp_CamR_PP2B + CamR_CaMKIIp_PP1a
- CamR_Ca0_ratio = CamR_Ca0_total / Cam_total
- CamR_Ca4_total = CamR_Ca4_ABCD + CamR_Ca4_ABCD_CaMKII + CamR_Ca4_ABCD_PP2B + CamR_Ca4_ABCD_CaMKIIp + Dp_CamR_Ca4_ABCD_PP2B + CamR_Ca4_ABCD_CaMKIIp_PP1a
- CamR_Ca4_ratio = CamR_Ca4_total / Cam_total
- CamR_unbound = CamR + CamR_Ca1_A + CamR_Ca1_B + CamR_Ca1_C + CamR_Ca1_D + CamR_Ca2_AB + CamR_Ca2_AC + CamR_Ca2_AD + CamR_Ca2_BC + CamR_Ca2_BD + CamR_Ca2_CD + CamR_Ca3_ABC + CamR_Ca3_ABD + CamR_Ca3_ACD + CamR_Ca3_BCD + CamR_Ca4_ABCD
- CBP_fast_total = Metabolite_8
- CBP_fast_bar = CBPfastCa / CBP_fast_total
- CBP_media_total = Metabolite_9
- CBP_media_bar = CBPmediaCa / CBP_media_total
- CBP_slow_total = Metabolite_10
- CBP_slow_bar = CBPslowCa / CBP_slow_total
- CBP_vslow_total = Metabolite_11
- CBP_vslow_bar = CBPvslowCa / CBP_vslow_total
- Epsilon = CamR / (CamR + CamT)
- Free_Cam_Ca0_total = CamR + CamT
- Free_Cam_Ca4_total = CamR_Ca4_ABCD + CamT_Ca4_ABCD
- Free_CamR_Ca1_total = CamR_Ca1_A + CamR_Ca1_B + CamR_Ca1_C + CamR_Ca1_D
- Free_CamR_Ca2_total = CamR_Ca2_AB + CamR_Ca2_AC + CamR_Ca2_AD + CamR_Ca2_BC + CamR_Ca2_BD + CamR_Ca2_CD
- Free_CamR_Ca3_total = CamR_Ca3_ABC + CamR_Ca3_ABD + CamR_Ca3_ACD + CamR_Ca3_BCD
- Free_CamT_Ca1_total = CamT_Ca1_A + CamT_Ca1_B + CamT_Ca1_C + CamT_Ca1_D
- Free_Cam_Ca1_total = Free_CamR_Ca1_total + Free_CamT_Ca1_total
- Free_CamT_Ca2_total = CamT_Ca2_AB + CamT_Ca2_AC + CamT_Ca2_AD + CamT_Ca2_BC + CamT_Ca2_BD + CamT_Ca2_CD
- Free_Cam_Ca2_total = Free_CamR_Ca2_total + Free_CamT_Ca2_total
- Free_CamT_Ca3_total = CamT_Ca3_ABC + CamT_Ca3_ABD + CamT_Ca3_ACD + CamT_Ca3_BCD
- Free_Cam_Ca3_total = Free_CamR_Ca3_total + Free_CamT_Ca3_total
- PKA_inmodel = PKA + D_PKA
- PKA_bar = PKA_inmodel / PKA_total
- Dp_0_PP2B_CamR_Ca1 = CamR_Ca1_A_PP2B + CamR_Ca1_B_PP2B + CamR_Ca1_C_PP2B + CamR_Ca1_D_PP2B + Dp_CamR_Ca1_A_PP2B + Dp_CamR_Ca1_B_PP2B + Dp_CamR_Ca1_C_PP2B + Dp_CamR_Ca1_D_PP2B
- Cam_Ca1_total = Free_Cam_Ca1_total + CaMKII_CamR_Ca1_total + Dp_0_PP2B_CamR_Ca1
- Cam_Ca1_total_ratio = Cam_Ca1_total / Cam_total
- Dp_0_PP2B_CamR_Ca2 = CamR_Ca2_AB_PP2B + CamR_Ca2_AC_PP2B + CamR_Ca2_AD_PP2B + CamR_Ca2_BC_PP2B + CamR_Ca2_BD_PP2B + CamR_Ca2_CD_PP2B + Dp_CamR_Ca2_AB_PP2B + Dp_CamR_Ca2_AC_PP2B + Dp_CamR_Ca2_AD_PP2B + Dp_CamR_Ca2_BC_PP2B + Dp_CamR_Ca2_BD_PP2B + Dp_CamR_Ca2_CD_PP2B
- Cam_Ca2_total = Free_Cam_Ca2_total + CaMKII_CamR_Ca2_total + Dp_0_PP2B_CamR_Ca2
- Cam_Ca2_total_ratio = Cam_Ca2_total / Cam_total
- CamR_Ca2_total = Free_CamR_Ca2_total + CaMKII_CamR_Ca2_total + Dp_0_PP2B_CamR_Ca2
- CamR_Ca2_ratio = CamR_Ca2_total / Cam_total
- Dp_0_PP2B_CamR_Ca3 = CamR_Ca3_ABC_PP2B + CamR_Ca3_ABD_PP2B + CamR_Ca3_ACD_PP2B + CamR_Ca3_BCD_PP2B + Dp_CamR_Ca3_ABC_PP2B + Dp_CamR_Ca3_ABD_PP2B + Dp_CamR_Ca3_ACD_PP2B + Dp_CamR_Ca3_BCD_PP2B
- Cam_Ca3_total = Free_CamR_Ca3_total + Dp_0_PP2B_CamR_Ca3 + CaMKII_CamR_Ca3_total
- Cam_Ca3_total_ratio = Cam_Ca3_total / Cam_total
- CamR_Ca3_total = Free_CamR_Ca3_total + Dp_0_PP2B_CamR_Ca3 + CaMKII_CamR_Ca3_total
- CamR_Ca3_ratio = CamR_Ca3_total / Cam_total
- moles_bound_Ca_per_moles_Cam = (4 * Cam_Ca4_total + 3 * Cam_Ca3_total + 2 * Cam_Ca2_total + Cam_Ca1_total) / Cam_total
- CaMKII_bound_total = CamR_CaMKII + CaMKII_CamR_Ca1_total + CaMKII_CamR_Ca2_total + CaMKII_CamR_Ca3_total + CamR_Ca4_ABCD_CaMKII + CamR_CaMKIIp + CamR_CaMKIIp_PP1a + CamR_Ca4_ABCD_CaMKIIp + CamR_Ca4_ABCD_CaMKIIp_PP1a
- CamCaMKII_bar = CaMKII_bound_total / Cam_total
- CaMKIIp_total = CaMKIIp + CaMKIIp_PP1a + CamR_CaMKIIp + CamR_CaMKIIp_PP1a + CamR_Ca1_A_CaMKIIp + CamR_Ca1_B_CaMKIIp + CamR_Ca1_C_CaMKIIp + CamR_Ca1_D_CaMKIIp + CamR_Ca1_A_CaMKIIp_PP1a + CamR_Ca1_B_CaMKIIp_PP1a + CamR_Ca1_C_CaMKIIp_PP1a + CamR_Ca1_D_CaMKIIp_PP1a + CamR_Ca2_AB_CaMKIIp + CamR_Ca2_AC_CaMKIIp + CamR_Ca2_AD_CaMKIIp + CamR_Ca2_BC_CaMKIIp + CamR_Ca2_BD_CaMKIIp + CamR_Ca2_CD_CaMKIIp + CamR_Ca2_AB_CaMKIIp_PP1a + CamR_Ca2_AC_CaMKIIp_PP1a + CamR_Ca2_AD_CaMKIIp_PP1a + CamR_Ca2_BC_CaMKIIp_PP1a + CamR_Ca2_BD_CaMKIIp_PP1a + CamR_Ca2_CD_CaMKIIp_PP1a + CamR_Ca3_ABC_CaMKIIp + CamR_Ca3_ABD_CaMKIIp + CamR_Ca3_ACD_CaMKIIp + CamR_Ca3_BCD_CaMKIIp + CamR_Ca3_ABC_CaMKIIp_PP1a + CamR_Ca3_ABD_CaMKIIp_PP1a + CamR_Ca3_ACD_CaMKIIp_PP1a + CamR_Ca3_BCD_CaMKIIp_PP1a + CamR_Ca4_ABCD_CaMKIIp + CamR_Ca4_ABCD_CaMKIIp_PP1a
- PP2B_bound_total = CamR_PP2B + Dp_0_PP2B_CamR_Ca1 + Dp_0_PP2B_CamR_Ca2 + Dp_0_PP2B_CamR_Ca3 + CamR_Ca4_ABCD_PP2B + Dp_CamR_PP2B + Dp_CamR_Ca4_ABCD_PP2B
- CamPP2B_bar = PP2B_bound_total / Cam_total
- CamR_total = CamR_unbound + CaMKII_bound_total + PP2B_bound_total
- CamT_total = CamT + CamT_Ca1_A + CamT_Ca1_B + CamT_Ca1_C + CamT_Ca1_D + CamT_Ca2_AB + CamT_Ca2_AC + CamT_Ca2_AD + CamT_Ca2_BC + CamT_Ca2_BD + CamT_Ca2_CD + CamT_Ca3_ABC + CamT_Ca3_ABD + CamT_Ca3_ACD + CamT_Ca3_BCD + CamT_Ca4_ABCD
- CamR_ratio = CamR_total / (CamR_total + CamT_total)
- PP2B_total = PP2B + PP2Bi_Ca1 + PP2Bi + PP2Bi_Ca2 + PP2Bi_Ca3 + PP2B_bound_total
- PP2B_bar = PP2B_bound_total / PP2B_total
- D_total = D + PP1a_Dp + Dp + D_PKA + Dp_CamR_PP2B + Dp_CamR_Ca1_A_PP2B + Dp_CamR_Ca1_B_PP2B + Dp_CamR_Ca1_C_PP2B + Dp_CamR_Ca1_D_PP2B + Dp_CamR_Ca2_AB_PP2B + Dp_CamR_Ca2_AC_PP2B + Dp_CamR_Ca2_AD_PP2B + Dp_CamR_Ca2_BC_PP2B + Dp_CamR_Ca2_BD_PP2B + Dp_CamR_Ca2_CD_PP2B + Dp_CamR_Ca3_ABC_PP2B + Dp_CamR_Ca3_ABD_PP2B + Dp_CamR_Ca3_ACD_PP2B + Dp_CamR_Ca3_BCD_PP2B + Dp_CamR_Ca4_ABCD_PP2B
- Dp_total = Dp + PP1a_Dp + Dp_CamR_PP2B + Dp_CamR_Ca1_A_PP2B + Dp_CamR_Ca1_B_PP2B + Dp_CamR_Ca1_C_PP2B + Dp_CamR_Ca1_D_PP2B + Dp_CamR_Ca2_AB_PP2B + Dp_CamR_Ca2_AC_PP2B + Dp_CamR_Ca2_AD_PP2B + Dp_CamR_Ca2_BC_PP2B + Dp_CamR_Ca2_BD_PP2B + Dp_CamR_Ca2_CD_PP2B + Dp_CamR_Ca3_ABC_PP2B + Dp_CamR_Ca3_ABD_PP2B + Dp_CamR_Ca3_ACD_PP2B + Dp_CamR_Ca3_BCD_PP2B + Dp_CamR_Ca4_ABCD_PP2B
- Dp_bar = Dp_total / D_total
- PP1a_total = PP1a + CaMKIIp_PP1a + CamR_CaMKIIp_PP1a + CamR_Ca1_A_CaMKIIp_PP1a + CamR_Ca1_B_CaMKIIp_PP1a + CamR_Ca1_C_CaMKIIp_PP1a + CamR_Ca1_D_CaMKIIp_PP1a + CamR_Ca2_AB_CaMKIIp_PP1a + CamR_Ca2_AC_CaMKIIp_PP1a + CamR_Ca2_AD_CaMKIIp_PP1a + CamR_Ca2_BC_CaMKIIp_PP1a + CamR_Ca2_BD_CaMKIIp_PP1a + CamR_Ca2_CD_CaMKIIp_PP1a + CamR_Ca3_ABC_CaMKIIp_PP1a + CamR_Ca3_ABD_CaMKIIp_PP1a + CamR_Ca3_ACD_CaMKIIp_PP1a + CamR_Ca3_BCD_CaMKIIp_PP1a + CamR_Ca4_ABCD_CaMKIIp_PP1a
- y_bar = moles_bound_Ca_per_moles_Cam / 4
- y_bar_div_1_minus_ybar = y_bar / (1 - y_bar)
- CamR_Ca1_total = Free_CamR_Ca1_total + CaMKII_CamR_Ca1_total + Dp_0_PP2B_CamR_Ca1
- CamR_Ca1_ratio = CamR_Ca1_total / Cam_total
- PP1_total = PP1a + PP1a_Dp + CaMKIIp_PP1a + CamR_CaMKIIp_PP1a + CamR_Ca1_A_CaMKIIp_PP1a + CamR_Ca1_B_CaMKIIp_PP1a + CamR_Ca1_C_CaMKIIp_PP1a + CamR_Ca1_D_CaMKIIp_PP1a + CamR_Ca2_AB_CaMKIIp_PP1a + CamR_Ca2_AC_CaMKIIp_PP1a + CamR_Ca2_AD_CaMKIIp_PP1a + CamR_Ca2_BC_CaMKIIp_PP1a + CamR_Ca2_BD_CaMKIIp_PP1a + CamR_Ca2_CD_CaMKIIp_PP1a + CamR_Ca3_ABC_CaMKIIp_PP1a + CamR_Ca3_ABD_CaMKIIp_PP1a + CamR_Ca3_ACD_CaMKIIp_PP1a + CamR_Ca3_BCD_CaMKIIp_PP1a + CamR_Ca4_ABCD_CaMKIIp_PP1a
- PP1a_bar = PP1a_total / PP1_total
- K_CamR_T = K_CamT_R * parameter_14
- K_CamR_Ca_C_off = parameter_12 * K_Cam_Ca_on
- K_CamT_Ca_C_off = K_CamR_Ca_C_off / C_A_B_C_D
- K_CamR_Ca_D_off = parameter_13 * K_Cam_Ca_on
- K_CamT_Ca_D_off = K_CamR_Ca_D_off / C_A_B_C_D
- K_CamR_Ca_A_off = parameter_10 * K_Cam_Ca_on
- K_CamT_Ca_A_off = K_CamR_Ca_A_off / C_A_B_C_D
- K_CamR_Ca_B_off = parameter_11 * K_Cam_Ca_on
- K_CamT_Ca_B_off = K_CamR_Ca_B_off / C_A_B_C_D
- K_CamR_to_T_Ca2 = C_A_B_C_D * K_CamR_T
- K_CamT_to_R_Ca2 = K_CamT_R / C_A_B_C_D
- K_CamR_to_T_Ca1 = K_CamR_T * C_A_B_C_D^(1 / 2)
- K_CamT_to_R_Ca1 = K_CamT_R / C_A_B_C_D^(1 / 2)
- K_CamR_to_T_Ca3 = K_CamR_T * C_A_B_C_D^(3 / 2)
- K_CamT_to_R_Ca3 = K_CamT_R / C_A_B_C_D^(3 / 2)
- K_CamR_to_T_Ca4 = K_CamR_T * C_A_B_C_D^2
- K_CamT_to_R_Ca4 = K_CamT_R / C_A_B_C_D^2
- PKA_initial = Metabolite_6
- CaMKII_total = CamR_CaMKII + CamR_Ca1_A_CaMKII + CamR_Ca1_B_CaMKII + CamR_Ca1_C_CaMKII + CamR_Ca1_D_CaMKII + CamR_Ca1_A_CaMKIIp + CamR_Ca1_B_CaMKIIp + CamR_Ca1_C_CaMKIIp + CamR_Ca1_D_CaMKIIp + CamR_Ca1_A_CaMKIIp_PP1a + CamR_Ca1_B_CaMKIIp_PP1a + CamR_Ca1_C_CaMKIIp_PP1a + CamR_Ca1_D_CaMKIIp_PP1a + CamR_Ca2_AB_CaMKII + CamR_Ca2_AC_CaMKII + CamR_Ca2_AD_CaMKII + CamR_Ca2_BC_CaMKII + CamR_Ca2_BD_CaMKII + CamR_Ca2_CD_CaMKII + CamR_Ca2_AB_CaMKIIp + CamR_Ca2_AC_CaMKIIp + CamR_Ca2_AD_CaMKIIp + CamR_Ca2_BC_CaMKIIp + CamR_Ca2_BD_CaMKIIp + CamR_Ca2_CD_CaMKIIp + CamR_Ca2_AB_CaMKIIp_PP1a + CamR_Ca2_AC_CaMKIIp_PP1a + CamR_Ca2_AD_CaMKIIp_PP1a + CamR_Ca2_BC_CaMKIIp_PP1a + CamR_Ca2_BD_CaMKIIp_PP1a + CamR_Ca2_CD_CaMKIIp_PP1a + CamR_Ca3_ABC_CaMKII + CamR_Ca3_ABD_CaMKII + CamR_Ca3_ACD_CaMKII + CamR_Ca3_BCD_CaMKII + CamR_Ca3_ABC_CaMKIIp + CamR_Ca3_ABD_CaMKIIp + CamR_Ca3_ACD_CaMKIIp + CamR_Ca3_BCD_CaMKIIp + CamR_Ca3_ABC_CaMKIIp_PP1a + CamR_Ca3_ABD_CaMKIIp_PP1a + CamR_Ca3_ACD_CaMKIIp_PP1a + CamR_Ca3_BCD_CaMKIIp_PP1a + CamR_Ca4_ABCD_CaMKII + CamR_CaMKIIp + CamR_CaMKIIp_PP1a + CamR_Ca4_ABCD_CaMKIIp + CamR_Ca4_ABCD_CaMKIIp_PP1a + CaMKII + CaMKIIp + CaMKIIp_PP1a
- CaMKIIp_bar = CaMKIIp_total / CaMKII_total
- CaMKII_active_total = CamR_CaMKII + CamR_Ca1_A_CaMKII + CamR_Ca1_B_CaMKII + CamR_Ca1_C_CaMKII + CamR_Ca1_D_CaMKII + CamR_Ca1_A_CaMKIIp + CamR_Ca1_B_CaMKIIp + CamR_Ca1_C_CaMKIIp + CamR_Ca1_D_CaMKIIp + CamR_Ca1_A_CaMKIIp_PP1a + CamR_Ca1_B_CaMKIIp_PP1a + CamR_Ca1_C_CaMKIIp_PP1a + CamR_Ca1_D_CaMKIIp_PP1a + CamR_Ca2_AB_CaMKII + CamR_Ca2_AC_CaMKII + CamR_Ca2_AD_CaMKII + CamR_Ca2_BC_CaMKII + CamR_Ca2_BD_CaMKII + CamR_Ca2_CD_CaMKII + CamR_Ca2_AB_CaMKIIp + CamR_Ca2_AC_CaMKIIp + CamR_Ca2_AD_CaMKIIp + CamR_Ca2_BC_CaMKIIp + CamR_Ca2_BD_CaMKIIp + CamR_Ca2_CD_CaMKIIp + CamR_Ca2_AB_CaMKIIp_PP1a + CamR_Ca2_AC_CaMKIIp_PP1a + CamR_Ca2_AD_CaMKIIp_PP1a + CamR_Ca2_BC_CaMKIIp_PP1a + CamR_Ca2_BD_CaMKIIp_PP1a + CamR_Ca2_CD_CaMKIIp_PP1a + CamR_Ca3_ABC_CaMKII + CamR_Ca3_ABD_CaMKII + CamR_Ca3_ACD_CaMKII + CamR_Ca3_BCD_CaMKII + CamR_Ca3_ABC_CaMKIIp + CamR_Ca3_ABD_CaMKIIp + CamR_Ca3_ACD_CaMKIIp + CamR_Ca3_BCD_CaMKIIp + CamR_Ca3_ABC_CaMKIIp_PP1a + CamR_Ca3_ABD_CaMKIIp_PP1a + CamR_Ca3_ACD_CaMKIIp_PP1a + CamR_Ca3_BCD_CaMKIIp_PP1a + CamR_Ca4_ABCD_CaMKII + CamR_CaMKIIp + CamR_CaMKIIp_PP1a + CamR_Ca4_ABCD_CaMKIIp + CamR_Ca4_ABCD_CaMKIIp_PP1a + CaMKIIp + CaMKIIp_PP1a
- CaMKII_active_ratio = CaMKII_active_total / CaMKII_total
- K_CaMKII_autoPhosphorylation = MAX((-0.929) * CaMKII_active_ratio^5 + 3.128 * CaMKII_active_ratio^4 - 4.249 * CaMKII_active_ratio^3 + 2.998 * CaMKII_active_ratio^2 + 0.05152 * CaMKII_active_ratio - 0.001008, 0) * k_for_CaMKII_autophosphorylation
- PP2B_non_i = PP2B_total - PP2Bi_Ca1 - PP2Bi_Ca2 - PP2Bi_Ca3 - PP2Bi
- parameter_9 = {1 / parameter_5 if 1 / parameter_5 < 0.008; otherwise 0.008}
- parameter_8 = {0.00717 * 0.008 * parameter_5 if 1 / parameter_5 < 0.008; otherwise 0.00717}

Functions
- MAX(a, b) = {a if a >= b; otherwise b}
- function_1(v) = v
- Function_for_Ca_pump(Ca, km, vmax) = vmax * Ca / (Ca + km)

Parameters
Cam_total = 3.00015e-05; PKA_total = 1.2e-06; K_CBPslow_Ca_off (koff_CBPslow_Ca) = 10; K_CamR_CaMKII_p_on (kon_CamR_CaMKII) = 3.2e+06; K_D_PKA_off_p (kcat_D_PKA) = 2.7; K_CamMKIIp_PP1a_on (kon_CamMKIIp_PP1a) = 3e+06; K_CamMKIIp_PP1a_off (koff_CamMKIIp_PP1a) = 0.5; K_CamMKIIp_PP1a_p_off (kcat_CaMKIIp_PP1a) = 2; K_CBPslow_Ca_on (kon_CBPslow_Ca) = 1e+07; K_CBPvslow_Ca_off (koff_CBPvslow_Ca) = 1; K_CBPvslow_Ca_on (kon_CBPvslow_Ca) = 1e+06; K_Cam_Ca_on (kon_Cam_Ca) = 1.4e+06
K_CamT_R (k_CamT_R) = 48.3793; K_CamR_CaMKII_off (koff_CamR_CaMKII) = 0.343; K_CamR_PP2B_on (kon_CamR_PP2B) = 4.6e+07; K_CamR_PP2B_off (koff_CamR_PP2B) = 0.4; K_CamR_CaMKIIp_off (koff_CamR_CaMKIIp) = 0.001; K_D_PKA_on (kon_D_PKA) = 5.6e+06; K_D_PKA_off (koff_D_PKA) = 10.8; K_CamR_PP2B_Dp_on (kon_CamR_PP2B_Dp) = 4.1e+06; K_CamR_PP2B_Dp_off (koff_CamR_PP2B_Dp) = 6.4; K_CamR_PP2B_D_off (kcat_CamR_PP2B_Dp) = 0.2; K_PP1a_Dp_on (kon_PP1a_Dp) = 4e+06; K_PP1a_Dp_off (koff_PP1a_Dp) = 0.4
K_CBP_fast_on (kon_CBPfast_Ca) = 1e+09; K_CBP_fast_off (koff_CBPfast_Ca) = 1000; K_CBP_media_on (kon_CBPmedia_Ca) = 1e+08; K_CBP_media_off (koff_CBPmedia_Ca) = 100; K_PP2Bi_Ca_on (kon_PP2Bi_Ca) = 2e+07; K_PP2Bi_Ca1_Ca_off (koff_PP2Bi_Ca) = 0.0092; K_PP2Bi_Ca2_Ca_off (koff_PP2Bi_Ca1_Ca) = 0.0312; K_PP2Bi_Ca3_Ca_off (koff_PP2Bi_Ca2_Ca) = 0.352; K_PP2B_Ca_off (koff_PP2Bi_Ca3_Ca) = 0.9; C_A_B_C_D (C_ABCD) = 0.00396; k_for_CaMKII_autophosphorylation (kmax_CaMKII_autophosphorylation) = 6.3; parameter_1 (k_Ca_in) = 0
parameter_2 (equilibriumTime) = 300; parameter_3 (spikeCounter) = 0; parameter_4 (spikeNumber) = 100; parameter_5 (spikeFrequency) = 52.8; parameter_6 (spikeOn) = 0; parameter_7 (startTime) = 0; parameter_10 (KRA) = 8.32e-06; parameter_11 (KRB) = 1.66e-08; parameter_12 (KRC) = 1.74e-05; parameter_13 (KRD) = 1.45e-08; parameter_14 (L) = 20670; Metabolite_8 (Initial for CBP_fast) = 8e-05
Metabolite_9 (Initial for CBP_media) = 8e-05; Metabolite_10 (Initial for CBP_slow) = 2e-05; Metabolite_11 (Initial for CBP_vslow) = 2e-05; Metabolite_6 (Initial for PKA) = 1.2e-08; ModelValue_128 (Initial for equilibriumTime) = 300; ModelValue_131 (Initial for spikeFrequency) = 52.8; ModelValue_130 (Initial for spikeNumber) = 100

Initial assignments
- Metabolite_8 = CBPfast
- Metabolite_9 = CBPmedia
- Metabolite_10 = CBPslow
- Metabolite_11 = CBPvslow
- Metabolite_6 = PKA
- ModelValue_128 = parameter_2
- ModelValue_131 = parameter_5
- ModelValue_130 = parameter_4

Events
- Ca spike on: when parameter_6 = 1, set parameter_1 = parameter_8, parameter_7 = time
- Ca spike off: when parameter_6 = 1 and time = parameter_7 + parameter_9, set parameter_1 = 0, parameter_6 = 0, parameter_7 = 0
- Ca_spikes: when time = ModelValue_128 or time = ModelValue_128 + parameter_3 / ModelValue_131 and time < ModelValue_128 + ModelValue_130 / ModelValue_131, set parameter_6 = 1, parameter_3 = parameter_3 + 1

This is Li2012 Calcium mediated synaptic plasticity (BioModels BIOMD0000000628).

Organism: Mammalia
Publication: PMID 22962589
Annotated as: KEGG ko04720, Reactome REACT_9053.2, GO:1900271, GO:1900452, GO:0048167

Li2012 Calcium mediated synaptic plasticity
This model is an extension of BIOMD0000000183.
This model is described in the article:
Calcium input frequency, duration and amplitude differentially modulate the relative activation of calcineurin and CaMKII.
Li L, Stefan MI, Le Novère N.
PLoS ONE 2012; 7(9): e43810
Abstract:
NMDA receptor dependent long-term potentiation (LTP) and long-term depression (LTD) are two prominent forms of synaptic plasticity, both of which are triggered by post-synaptic calcium elevation. To understand how calcium selectively stimulates two opposing processes, we developed a detailed computational model and performed simulations with different calcium input frequencies, amplitudes, and durations. We show that with a total amount of calcium ions kept constant, high frequencies of calcium pulses stimulate calmodulin more efficiently. Calcium input activates both calcineurin and Ca(2+)/calmodulin-dependent protein kinase II (CaMKII) at all frequencies, but increased frequencies shift the relative activation from calcineurin to CaMKII. Irrespective of amplitude and duration of the inputs, the total amount of calcium ions injected adjusts the sensitivity of the system to calcium input frequencies. At a given frequency, the quantity of CaMKII activated is proportional to the total amount of calcium. Thus, an input of a small amount of calcium at high frequencies can induce the same activation of CaMKII as a larger amount, at lower frequencies. Finally, the extent of activation of CaMKII signals with high calcium frequency is further controlled by other factors, including the availability of calmodulin, and by the potency of phosphatase inhibitors. (part 4 of 4)